Text mining of the figure suggests these Homo sapiens genes: CCL23, RXFP2, RNASE2, CCL8, INSL3, GSDMC, IL10RA, HRAS, BATF2, TNFSF15, TAC4, DBP, SHARPIN, C3AR1, PER3, CAPN13, TMPPE, P2RY4, LETM1, DUOX2, DUOXA2, PTGES2, TPO, CYB5B, MYC, BTN2A2, TAMM41, TNF, IFNG, ROMO1

Caption: Signaling and molecular network mapping of genes differentially expressed in the ileal transcriptome of NCFM-colonized versus germfree mice (24 genes) using the Ingenuity Pathway Analysis software. Twenty of the genes were mapped to two major networks, with network 1 (top) associated with cellular movement, hematological system development and function, and immune cell trafficking, and network 2 (bottom) involved in lipid metabolism, molecular transport and small molecule biochemistry. Up- and downregulated genes are shown by red and green symbols, respectively, and data set molecules that are not in the query are shown by white symbols. Selected group of genes with common biological functions are indicated by dashed red circles.
Paper: In Vivo Transcriptome of Lactobacillus acidophilus and Colonization Impact on Murine Host Intestinal Gene Expression. Yong Jun Goh, et al. mBio. 2021 Jan-Feb;12(1):e03399-20. PMC7858073, F5
Pathway figure: Signaling and molecular network mapping of genes differentially expressed in the ileal transcriptome of NCFM-colonized versus germfree mice (24 genes) using the Ingenuity Pathway Analysis software
